AMP biosynthesis via de novo pathway in Polynucleobacter necessarius subsp. necessarius (strain STIR1)

Class: Purine metabolism

Sub-pathway: AMP from IMP
Step 1 of 2: Adenylosuccinate synthetase, gene purA (Pnec_0676), UniProt B1XU85, EC 6.3.4.4
  IMP + L-aspartate + GTP = N(6)-(1,2-dicarboxyethyl)-AMP + GDP + phosphate + 2 H(+) [RHEA:15753]
  Cofactors: Mg(2+)
  Location: Cytoplasm
  Function: Plays an important role in the de novo pathway of purine nucleotide biosynthesis. Catalyzes the first committed step in the biosynthesis of AMP from IMP.
  Evidence for the pathway: by sequence model
